Pathway: putrescine biosynthesis via agmatine pathway
Organism: Gallus gallus (Chicken)

Class: Amine and polyamine biosynthesis

Sub-pathway: putrescine from agmatine
Step 1 of 1: Agmatinase, mitochondrial, gene AGMAT, UniProt Q90XD2, EC 3.5.3.11
  agmatine + H2O = urea + putrescine [RHEA:13929]
  Cofactors: Mn(2+)
  Location: Mitochondrion
  Evidence for the pathway: by similarity
